Pathway figure: Comparative Analysis of Extra-Embryonic Endoderm Cell Lines
Paper: A Comparative Analysis of Extra-Embryonic Endoderm Cell Lines. Kemar Brown, et al. PLoS One. 2010;5(8):e12016. PMC2919048, F8
Text mining of the figure suggests these Homo sapiens genes: GRB2, STMN1, NGF, BDNF, EGFR, ELK1, SRF, RAF1, MOS, FLNA, JUN, PATE2, PAK1, TRAF2, MST1, FAS, CD14, MAX, DAXX, TAB2, TAB1, ECSIT, NLK, GAPDH
Text mining of the figure suggests these Mus musculus genes: Grb2, Stmn1, Ngf, Bdnf, Egfr, Myc, Srf, ras, Raf1, Mos, Gsta, Flna, Jun, Jund, Pate2, Pak1, Traf2, Mst1, Il1, Fasl, Fas, Cd14, Max, Daxx, Tab2, Tab1, Ecsit, Nlk, Gapdh

Caption: A. Diagram of MAP Kinase signaling pathways after the Kyoto Encyclopedia of Genes and Genomes , , showing pathway components that are considered present based on a p-value of detection <0.01. Factors indicated in blue are present in all of the ExEn cell lines. Factors highlighted in green are present in a subset of the cell lines (the particular cell lines are indicated by letters adjacent to the box indicating the factor). Factors indicated in red are present in XEN cells only. B. qRT-PCR data showing expression of Grb2 in END2 (green), PYS2 (yellow) and XEN cell (red) respectively.
